MNXR163355: Glycoside-Pentoside-Hexuronide (Gph):Cation Symporter

Reaction: glycocholate [side 1] + Na(+) [side 1] = glycocholate [side 2] + Na(+) [side 2]
Mass and charge balanced. Transport between compartments.
Compounds:
- glycocholate (MNXM1371202; chebi:29746), C26H42NO6, charge -1, SMILES C[C@H](CCC(=O)NCC(=O)[O-])[C@H]1CC[C@H]2[C@@H]3[C@H](O)C[C@@H]4C[C@H](O)CC[C@]4(C)[C@H]3C[C@H](O)[C@]12C
- Na(+) (MNXM27; chebi:29101), Na, charge 1, SMILES [Na+]
EC numbers: 2.A.28.1.1

The same reaction in each source database:
- BiGG r1163 (Glycoside-Pentoside-Hexuronide (Gph):Cation Symporter): Sodium [cytosol] + Glycocholate [cytosol] = Sodium [extracellular] + Glycocholate [extracellular]
- VMH r1163: Sodium [extracellular] + glycocholate [extracellular] => Sodium [cytosol] + glycocholate [cytosol]
